EC 1.3.5.3: protoporphyrinogen IX dehydrogenase (quinone)

Reaction catalysed:
- protoporphyrinogen IX + 3 a quinone = protoporphyrin IX + 3 a quinol
Other names: protoporphyrinogen IX dehydrogenase (menaquinone)
Comments:
- Contains FMN.
- The enzyme participates in heme b biosynthesis.
- In the bacterium Escherichia coli it interacts with either ubiquinone or menaquinone, depending on whether the organism grows aerobically or anaerobically.
Class: Oxidoreductases (EC 1.-.-.-) > Acting on the CH-CH group of donors (EC 1.3.-.-) > With a quinone or related compound as acceptor (EC 1.3.5.-)
Rhea reactions: protoporphyrinogen IX + 3 a menaquinone = protoporphyrin IX + 3 a menaquinol (RHEA:27409); protoporphyrinogen IX + 3 a ubiquinone = protoporphyrin IX + 3 a ubiquinol (RHEA:63936); protoporphyrinogen IX + 3 a quinone = protoporphyrin IX + 3 a quinol (RHEA:65032)
Cofactors recorded on its proteins: FMN (5)
Pathways recorded on its proteins:
- Porphyrin-containing compound metabolism; protoporphyrin-IX biosynthesis; protoporphyrin-IX from protoporphyrinogen-IX (5)

Swiss-Prot proteins (5 in 5 organisms):
- Escherichia coli (strain K12): hemG (P0ACB4)
- Escherichia coli O157:H7: hemG (P0ACB6)
- Escherichia coli O6:H1 (strain CFT073 / ATCC 700928 / UPEC): hemG (P0ACB5)
- Leishmania major: hemG (Q4QIU7)
- Salmonella typhimurium (strain LT2 / SGSC1412 / ATCC 700720): hemG (Q9L6L1)
